The Cysteine Protease Binding Protein-8 (CPBP8) Family (TC 9.B.3)
============================================================

Transporter Classification Database family. Class 9: Incompletely Characterized Transport Systems; subclass 9.B: Putative transport proteins. 4 transport systems.

9.B.3.1.1  The cysteine protease binding protein-8 (CPBP8) with 904 aas and 2 TMSs, N- and C-terminal.
  Example: CPBP8 of Entamoeba histolyticus (C4M342) [Protozoans]
  Protein: C4M342 - Cysteine protease binding protein family 8 - Entamoeba histolytica - 1 TMS
  PMIDs: 15729342

9.B.3.1.2  Uncharacterized protein of 1462 aas and 2 TMSs, N- and C-terminal
  Example: UP of Fragilariopsis cylindrus
  Protein: OEU22998.1 - hypothetical protein FRACYDRAFT_259271 - Fragilariopsis cylindrus CCMP1102 - 2 TMS

9.B.3.1.3  Uncharacterized T9SS C-terminal target domain-containing protein of 873 aas and 1 N-terminal TMS.
  Example: UP of Aequorivita viscosa
  Protein: WP_073222283.1 - T9SS C-terminal target domain-containing protein - Aequorivita viscosa - 1 TMS

9.B.3.1.4  Uncharacterized protein of 1360 aas and 1 TMS.
  Example: UP of Thalassiosira pseudonana (Marine diatom) (Cyclotella nana)
  Protein: B8LCS6 - Predicted protein - Thalassiosira pseudonana (Marine diatom) - 1 TMS